A lipid-related gene of Homo sapiens (LIPID MAPS Proteome Database).

EC Number: 3.1.3.25
Summary: This gene encodes a member of the inositol monophosphatase family. The encoded protein is localized to the Golgi apparatus and catalyzes the hydrolysis of phosphoadenosine phosphate (PAP) to adenosine monophosphate (AMP). Mutations in this gene are a cause of GRAPP type chondrodysplasia with joint dislocations, and a pseudogene of this gene is located on the long arm of chromosome 1. [provided by RefSeq, Dec 2011]
Catalytic Activity: Adenosine 3',5'-bisphosphate + H(2)O = adenosine 5'-phosphate + phosphate.
Catalytic Activity: Myo-inositol phosphate + H(2)O = myo-inositol + phosphate.
Cofactor: Name=Mg(2+); Xref=ChEBI
Disease: Chondrodysplasia with joint dislocations, GPAPP type (CDP-GPAPP) [MIM
Enzyme Regulation: Strongly inhibited by lithium.
Function: May play a role in the formation of skeletal elements derived through endochondral ossification, possibly by clearing adenosine 3',5'-bisphosphate produced by Golgi sulfotransferases during glycosaminoglycan sulfation.
Pathway: Polyol metabolism; myo-inositol biosynthesis; myo- inositol from D-glucose 6-phosphate: step 2/2.
Ptm: Contains N-linked glycan resistant to endoglycosydase H.
Similarity: Belongs to the inositol monophosphatase family.
Subcellular Location: Golgi apparatus, trans-Golgi network membrane ; Single-pass type II membrane protein .
KEGG pathways: Inositol phosphate metabolism; Sulfur metabolism
BioCyc pathways: D-myo-inositol (1,4,5)-trisphosphate degradation
GO function: 3'(2'),5'-bisphosphate nucleotidase activity (IEA); 3'-nucleotidase activity (IEA); inositol monophosphate 1-phosphatase activity (IEA); inositol monophosphate 3-phosphatase activity (IEA); inositol monophosphate 4-phosphatase activity (IEA); metal ion binding (IEA)
GO process: chondrocyte development (IEA); chondroitin sulfate metabolic process (IEA); embryonic digit morphogenesis (IEA); endochondral ossification (IEA); inositol biosynthetic process (IEA); phosphatidylinositol phosphorylation (IEA); post-embryonic development (IEA)
GO component: Golgi apparatus (IDA); integral component of membrane (IEA); membrane (IDA)
Domains: Inositol monophosphatase, conserved site; Inositol_monophosphatase

The entry described above is IMPAD1, inositol monophosphatase domain containing 1 (Homo sapiens).